Curated chemical-gene interactions, Comparative Toxicogenomics Database
Organism: Homo sapiens

Interactions in context:
- the compound analog promotes the reaction [Guanosine 5'-O-(3-Thiotriphosphate) results in increased phosphorylation of PLEK protein] (PMID 8928743)
- [1,2-oleoylphosphatidylcholine co-treated with the compound] binds to SOD1 protein (PMID 29649360)
- [1,2-oleoylphosphatidylcholine co-treated with the compound] binds to SOD1 protein mutant form (PMID 29649360)
- [1,2-oleoylphosphatidylcholine co-treated with the compound] promotes the reaction [SOD1 protein binds to SOD1 protein] (PMID 29649360)
- [1,2-oleoylphosphatidylcholine co-treated with the compound] promotes the reaction [SOD1 protein mutant form binds to SOD1 protein mutant form] (PMID 29649360)

Effects on cell and tissue processes:
- [Uranium affects phosphatidic acid metabolic process] which results in decreased abundance of the compound, in Kidney Tubules, Proximal, Epithelial Cells, Cell Line (PMID 35525329)
- [1,2-oleoylphosphatidylcholine co-treated with the compound] promotes the reaction [[SOD1 protein binds to SOD1 protein] which results in increased positive regulation of amyloid fibril formation] (PMID 29649360)
- [1,2-oleoylphosphatidylcholine co-treated with the compound] promotes the reaction [[SOD1 protein mutant form binds to SOD1 protein mutant form] which results in increased positive regulation of amyloid fibril formation] (PMID 29649360)
- [1,2-oleoylphosphatidylcholine co-treated with the compound] promotes the reaction [[SOD1 protein binds to SOD1 protein] which results in increased positive regulation of protein oligomerization] (PMID 29649360)
- [1,2-oleoylphosphatidylcholine co-treated with the compound] promotes the reaction [[SOD1 protein mutant form binds to SOD1 protein mutant form] which results in increased positive regulation of protein oligomerization] (PMID 29649360)
- the compound analog promotes the reaction [Guanosine 5'-O-(3-Thiotriphosphate) results in increased serotonin secretion by platelet], in Blood Platelets (PMID 8928743)

Compound: dioleoylphosphatidic acid (MeSH C037657)
